A drug

## Properties
* Formula: C10H12N2O8. Ca. 2Na
* Exact mass: 374.0015
* Mol weight: 374.27

## Efficacy
* Antidote (lead), Chelating agent (metal)

## Interactions
* DDI search

## Class
* Vitamin and mineral
* DG01692  Chelator

The drug described above: Edetate calcium disodium anhydrous (USP)
KEGG drug D00571
Also called: Calcium disodium versenate (TN)

## Classification
* Anatomical Therapeutic Chemical (ATC) classification > V VARIOUS > V03 ALL OTHER THERAPEUTIC PRODUCTS > V03A ALL OTHER THERAPEUTIC PRODUCTS > V03AB Antidotes > V03AB03 Edetates
* Drug groups > Vitamin and mineral > DG01692  Chelator > DG01152  Edetate

## Comment
* ATC code: V03AB03
* Chemical structure group: DG01152
* Product (DG01152): D03943<JP/US>

## Cross-references
* CAS: 62-33-9
* PubChem: 7847637
* ChEBI: 4757
* LigandBox: D00571
* J-GLOBAL: J1.405.465K J2.073.535J
